# hsa-miR-558

Organism: Mus musculus
Source: miRTarBase
Content: experimentally tested microRNA to target interactions; genes are those of the organism named

Repressed targets with strong evidence (1):
- Ptgs2 (prostaglandin-endoperoxide synthase 2): Luciferase reporter assay; PMID 23611898

Weak evidence from HITS-CLIP聽, PMID 24038734 (1):
Fut1
